Decreased, Cortical granule release/distribution upon fertilization
Key event 533, AOP-Wiki

Level of organisation: Cellular
Cell type: oocyte
Component: process secretion (GO:0046903), object cortical granule (GO:0060473), action decreased

Part of:
- Xenobiotic Inhibition of Dopamine-beta-Hydroxylase and subsequent reduced fecundity (AOP 73, as key event)
- Alpha-noradrenergic antagonism leads to reduced fecundity via delayed ovulation (AOP 126, as key event)